A KEGG ortholog group

## Functional classification
  KEGG Orthology (KO) > Brite Hierarchies > Protein families: signaling and cellular processes > Transporters
  Transporters > ABC transporters, prokaryotic type > ABC-2 type and other transporters > Viologen exporter family transporter

The ortholog described above: viologen exporter family transport system permease protein
KEGG ortholog K25154
Symbol: evrC

## Genes in model organisms
  Synechocystis sp. PCC 6803: slr0610

## Cross-references
  COG: COG3694
  TC: 3.A.1.141

## References
  Prosecka J et al. A novel ATP-binding cassette transporter is responsible for resistance to viologen herbicides in the cyanobacterium Synechocystis sp. PCC 6803. FEBS J 276:4001-11 (2009) doi:10.1111/j.1742-4658.2009.07109.x
